Candidate Homo sapiens genes, from OCR of the figure and alias matching: ZAN

Caption: Leaf metabolic pathway responding to P-deficiency. Heavy arrows indicate multifunctionality of metabolite into other pathways.
Paper: The Dynamic Responses of Oil Palm Leaf and Root Metabolome to Phosphorus Deficiency. Isiaka Ibrahim Muhammad, et al. Metabolites. 2021 Apr;11(4):217. PMC8066361, F5
Pathway figure: Leaf metabolic pathway responding to P-deficiency
